MNXR140993: reaction in the MetaNetX namespace

Reaction: indole-3-carbinonium ion + L-ascorbate = ascorbigen
Not balanced or not checked.
Compounds:
- indole-3-carbinonium ion (MNXM163823; metacycM:CPD-19511), C9H6N, charge 1, SMILES [CH+]=C1C=NC2=C1C=CC=C2
- L-ascorbate (MNXM727871; chebi:38290), C6H7O6, charge -1, SMILES O=C1O[C@H]([C@@H](O)CO)C([O-])=C1O
- ascorbigen (MNXM726115; chebi:64944), C15H15NO6, charge 0, SMILES O=C1O[C@@H]2[C@@H](O)CO[C@]2(O)C1(O)CC1=CNC2=CC=CC=C12

The same reaction in each source database:
- MetaCyc RXNQT-4358: indole-3-carbinonium ion + L-ascorbate => ascorbigen
- ModelSEED rxn46016: L-Ascorbate + 2 H+ + indole-3-carbinonium ion = ascorbigen
